Relations of Homo sapiens CFAP65 in Comparative Toxicogenomics Database, through Pathway Commons

CFAP65 is affected by (+)-catechin [PMID 24763279]; Aflatoxin B2 alpha [PMID 30157460]; Arsenic [PMID 25304211]; aflatoxin B1 [PMID 27153756, 30157460]; benzo[a]pyrene [PMID 27901495, 30157460]; fonofos [PMID 22847954]; levonorgestrel [PMID 19074003]; parathion [PMID 22847954]; terbufos [PMID 22847954]; testosterone undecanoate [PMID 19074003]; valproic acid [PMID 29154799].